Target: PFAS
Organism: Homo sapiens
Identifier: O15067
Protein name: Phosphoribosylformylglycinamidine synthase

Regulation collected from pathway and interaction resources:
MAPK1 (Mitogen-activated protein kinase 1) activates PFAS [REACH, SIGNOR, iPTMnet; PMID 32485148]
FOXP3 (Forkhead box protein P3) regulates transcription of PFAS [HTRIdb; PMID 20554955]
MYC (Myc proto-oncogene protein) induces transcription of PFAS [ENCODE-proximal, Pavlidis2021; PMID 18628958]
Phosphorylation at Thr619 by MAPK1 [REACH, SIGNOR; PMID 32485148]

Intercellular roles and location: intracellular
SIGNOR pathways: Nucleotide Biosynthesis